Category: natural cytotoxicity triggering
Organism: Homo sapiens
Source: Almen2009, functional category of intercellular communication
Parent category: receptor

Members (3):
- NCR1, NCR2, NCR3